Pathway: Gastric acid secretion
KEGG reference pathway map04971
Class: Organismal Systems > Digestive system

Gastric acid is a key factor in normal upper gastrointestinal functions, including protein digestion and calcium and iron absorption, as well as providing some protection against bacterial infections. The principal stimulants of acid secretion at the level of the parietal cell are histamine (paracrine), gastrin (hormonal), and acetycholine (ACh; neurocrine). Stimulation of acid secretion typically involves an initial elevation of intracellular calcium and cAMP, followed by activation of protein kinase cascades, which trigger the translocation of the proton pump, H+,K+-ATPase, from cytoplasmic tubulovesicles to the apical plasma membrane and thereby H+ secretion into the stomach lumen.

Interactions and regulation
  Acetylcholine activates CHRM3.
  CHRM3 activates GNAQ.
  GNAQ activates PLCB.
  PLCB activates D-myo-Inositol 1,4,5-trisphosphate.
  D-myo-Inositol 1,4,5-trisphosphate activates ITPR1/ITPR2/ITPR3.
  Diacylglycerol activates PLCB and PRKCA/PRKCB/PRKCG.
  PRKCA/PRKCB/PRKCG activates EZR by phosphorylation.
  EZR binds ACTB_G1.
  GAST activates CCKBR.
  CCKBR activates GNAQ.
  Calcium cation activates CALM.
  CALM activates CAMK2 and MYLK.
  SST activates SSTR2.
  SSTR2 activates GNAI.
  GNAI inhibits ADCY1 group (ADCY1, ADCY2, ADCY3, ADCY4, ADCY5, ADCY6, ADCY7, ADCY8, ADCY9).
  ADCY1 group activates 3',5'-Cyclic AMP.
  3',5'-Cyclic AMP activates PKA.
  3',5'-Cyclic AMP indirectly activates KCNE2/KCNQ1 and KCNJ1 group (KCNJ1, KCNJ2, KCNJ10, KCNJ15, KCNJ16).
  PKA activates EZR by phosphorylation.
  Histamine activates HRH2.
  HRH2 activates GNAS.
  GNAS activates ADCY1 group.

Orthologs on the map
  myosin-light-chain kinase (MYLK, K00907) [EC 2.7.11.18]: human MYLK4, MYLK, MYLK2, MYLK3
  sodium/potassium-transporting ATPase subunit alpha (ATP1A, K01539) [EC 7.2.2.13]: human ATP1A1, ATP1A2, ATP1A3, ATP1A4
  sodium/potassium-transporting ATPase subunit beta (ATP1B, CD298, K01540): human ATP1B4, ATP1B1, ATP1B2, ATP1B3
  H+/K+-exchanging ATPase subunit alpha (ATP4A, K01542) [EC 7.2.2.19]: human ATP4A
  H+/K+-exchanging ATPase subunit beta (ATP4B, K01543) [EC 7.2.2.19]: human ATP4B
  calmodulin (CALM, K02183): human CALML6, CALML5, CALM1, CALM2, CALM3, CALML3, CALML4; budding yeast CMD1
  classical protein kinase C alpha type (PRKCA, K02677) [EC 2.7.11.13]: human PRKCA, PRKCB, PRKCG; budding yeast PKC1
  muscarinic acetylcholine receptor M3 (CHRM3, K04131): human CHRM3
  histamine receptor H2 (HRH2, K04150): human HRH2
  cholecystokinin B receptor (CCKBR, K04195): human CCKBR
  somatostatin receptor 2 (SSTR2, K04218): human SSTR2
  protein kinase A (PKA, K04345) [EC 2.7.11.11]: human PRKACA, PRKACB, PRKACG, PRKX; budding yeast TPK1, TPK3, TPK2
  calcium/calmodulin-dependent protein kinase (CaM kinase) II (CAMK2, K04515) [EC 2.7.11.17]: human CAMK2A, CAMK2B, CAMK2D, CAMK2G
  guanine nucleotide-binding protein G(i) subunit alpha (GNAI, K04630): human GNAI1, GNAI2, GNAI3; budding yeast GPA2
  guanine nucleotide-binding protein G(s) subunit alpha (GNAS, K04632): human GNAS
  guanine nucleotide-binding protein G(q) subunit alpha (GNAQ, K04634): human GNAQ
  potassium voltage-gated channel Isk-related subfamily E member 2 (KCNE2, K04896): human KCNE2
  potassium channel subfamily K member 2 (KCNK2, K2P2.1, K04913): human KCNK2
  potassium channel subfamily K member 10 (KCNK10, K2P10.1, K04920): human KCNK10
  potassium voltage-gated channel KQT-like subfamily member 1 (KCNQ1, KV7.1, K04926): human KCNQ1
  inositol 1,4,5-triphosphate receptor type 1 (ITPR1, K04958): human ITPR1
  inositol 1,4,5-triphosphate receptor type 2 (ITPR2, K04959): human ITPR2
  inositol 1,4,5-triphosphate receptor type 3 (ITPR3, K04960): human ITPR3
  potassium inwardly-rectifying channel subfamily J member 1 (KCNJ1, KIR1.1, K04995): human KCNJ1
  potassium inwardly-rectifying channel subfamily J member 2 (KCNJ2, KIR2.1, K04996): human KCNJ2
  potassium inwardly-rectifying channel subfamily J member 10 (KCNJ10, KIR4.1, K05003): human KCNJ10
  potassium inwardly-rectifying channel subfamily J member 15 (KCNJ15, KIR4.2, K05008): human KCNJ15
  potassium inwardly-rectifying channel subfamily J member 16 (KCNJ16, KIR5.1, K05009): human KCNJ16
  cystic fibrosis transmembrane conductance regulator (CFTR, ABCC7, K05031) [EC 5.6.1.6]: human CFTR
  somatostatin (SST, K05237): human SST
  actin beta/gamma 1 (ACTB_G1, K05692): human ACTB, ACTG1
  solute carrier family 9 (sodium/hydrogen exchanger), member 1 (SLC9A1, NHE1, K05742): human SLC9A1
  phosphatidylinositol phospholipase C, beta (PLCB, K05858) [EC 3.1.4.11]: human PLCB1, PLCB2, PLCB3, PLCB4
  ezrin (EZR, VIL2, K08007): human EZR
  adenylate cyclase 1 (ADCY1, K08041) [EC 4.6.1.1]: human ADCY1
  adenylate cyclase 2 (ADCY2, K08042) [EC 4.6.1.1]: human ADCY2
  adenylate cyclase 3 (ADCY3, K08043) [EC 4.6.1.1]: human ADCY3
  adenylate cyclase 4 (ADCY4, K08044) [EC 4.6.1.1]: human ADCY4
  adenylate cyclase 5 (ADCY5, K08045) [EC 4.6.1.1]: human ADCY5
  adenylate cyclase 6 (ADCY6, K08046) [EC 4.6.1.1]: human ADCY6
  adenylate cyclase 7 (ADCY7, K08047) [EC 4.6.1.1]: human ADCY7
  adenylate cyclase 8 (ADCY8, K08048) [EC 4.6.1.1]: human ADCY8
  adenylate cyclase 9 (ADCY9, K08049) [EC 4.6.1.1]: human ADCY9
  gastrin (GAST, K13768): human GAST
  solute carrier family 4 (anion exchanger), member 2 (SLC4A2, AE2, K13855): human SLC4A2
  solute carrier family 9 (sodium/hydrogen exchanger), member 4 (SLC9A4, NHE4, K13961): human SLC9A4
  solute carrier family 26 (anion exchange transporter), member 7 (SLC26A7, SUT2, K13962): human SLC26A7
  carbonic anhydrase 2 (CA2, K18245) [EC 4.2.1.1]: human CA2
  classical protein kinase C beta type (PRKCB, K19662) [EC 2.7.11.13]: human PRKCB
  classical protein kinase C gamma type (PRKCG, K19663) [EC 2.7.11.13]: human PRKCG

Compounds
  H2O (C00001)
  CO2 (C00011)
  Calcium cation (C00076)
  H+ (C00080)
  Diacylglycerol (C00165)
  Potassium cation (C00238)
  HCO3- (C00288)
  Histamine (C00388)
  3',5'-Cyclic AMP (C00575)
  Cl- (C00698)
  D-myo-Inositol 1,4,5-trisphosphate (C01245)
  Sodium cation (C01330)
  Carbonic acid (C01353)
  Acetylcholine (C01996)

Related pathways
  Calcium signaling pathway (map04020)
  Tight junction (map04530)
  Protein digestion and absorption (map04974)

Cross-references
  GO: 0001696

References
  Schubert ML and Peura DA. Control of gastric acid secretion in health and disease. Gastroenterology 134:1842-60 (2008) doi:10.1053/j.gastro.2008.05.021
  Urushidani T and Forte JG. Signal transduction and activation of acid secretion in the parietal cell. J Membr Biol 159:99-111 (1997) PMID:9307437
  Yao X and Forte JG. Cell biology of acid secretion by the parietal cell. Annu Rev Physiol 65:103-31 (2003) doi:10.1146/annurev.physiol.65.072302.114200
  Heitzmann D and Warth R. No potassium, no acid: K+ channels and gastric acid secretion. Physiology (Bethesda) 22:335-41 (2007) doi:10.1152/physiol.00016.2007
  Kopic S et al. Revisiting the parietal cell. Am J Physiol Cell Physiol 298:C1-C10 (2010) doi:10.1152/ajpcell.00478.2009
  Schubert ML. Gastric secretion. Curr Opin Gastroenterol 20:519-25 (2004) doi:10.1097/00001574-200411000-00003
  Konturek SJ et al. From nerves and hormones to bacteria in the stomach; Nobel prize for achievements in gastrology during last century. J Physiol Pharmacol 56:507-30 (2005)
  Forte JG and Zhu L. Apical recycling of the gastric parietal cell H,K-ATPase. Annu Rev Physiol 72:273-96 (2010) doi:10.1146/annurev-physiol-021909-135744
  Szaszak M et al. Compartmentalized cAMP signalling in regulated exocytic processes in non-neuronal cells. Cell Signal 20:590-601 (2008) doi:10.1016/j.cellsig.2007.10.020
  Heitzmann D and Warth R. Physiology and pathophysiology of potassium channels in gastrointestinal epithelia. Physiol Rev 88:1119-82 (2008) doi:10.1152/physrev.00020.2007
  Heitzmann D et al. Heteromeric KCNE2/KCNQ1 potassium channels in the luminal membrane of gastric parietal cells. J Physiol 561:547-57 (2004) doi:10.1113/jphysiol.2004.075168
  Seidler U et al. Recent advances in the molecular and functional characterization of acid/base and electrolyte transporters in the basolateral membranes of gastric and duodenal epithelial cells. Acta Physiol (Oxf) 201:3-20 (2011) doi:10.1111/j.1748-1716.2010.02107.x
  PubMed ids linked to this entry: 12500969, 15579540, 15703676, 16391411, 17928547, 18061403, 18474247, 18626068, 19889964, 20148676, 20331540, 9307437
